NFATC1 (nuclear factor of activated T-cells, cytoplasmic, calcineurin-dependent 1)
Signalling relations curated in SPIKE. Organism: Homo sapiens.

Member of: NFATs (family)
Upstream: MIR122 inhibits (-) NFATC1. Luciferase activity assay [Tsai 2009, PMID 19296470]
Upstream: MYC inhibits (-) NFATC1 by transcription regulation. MYC putative target genes [Zeller 2006, PMID 17093053]
Upstream: PPP3R1 regulates (effect not stated) NFATC1 by dephosphorylation [Winslow 2006, PMID 16473827]
Interacts with: YWHAZ [PMID 15161933]; OGT (IP) [PMID 17882263]